iCBG21FR (BioModels MODEL2102050001): G cgb00450
Organism: Corynebacterium glutamicum ATCC 13032
12 reactions and 14 genes.

1. CYSTGL_1
   H2O + L Cystathionine -> Ammonium + L-Cysteine + 2-Oxobutanoate  (cytosol)
   Genes: lcl_NC_006958_1_prot_WP_011015376_1_2659

2. O-succinylhomoserine lyase (L-cysteine), EC 2.5.1.48
   O-Succinyl-L-homoserine + L-Cysteine -> L-Cystathionine + H+ + Succinate  (cytosol)
   Genes: lcl_NC_006958_1_prot_WP_011015127_1_2323 or lcl_NC_006958_1_prot_WP_011015376_1_2659

3. Cystathionine g lyase, EC 4.4.1.1
   L-Cystathionine + H2O -> Ammonium + L-Cysteine + 2-Oxobutanoate  (cytosol)
   Genes: lcl_NC_006958_1_prot_WP_011015376_1_2659

4. Tryptophanase  L cysteine, EC 4.4.1.28, 4.4.1.1, 4.4.1.8
   H2O + L-Cysteine -> Pyruvate + Ammonium + Hydrogen sulfide  (cytosol)
   Genes: lcl_NC_006958_1_prot_WP_011015376_1_2659

5. O-succinylhomoserine lyase (H2S), EC 2.5.1.48, 2.5.1.-
   Hydrogen sulfide + O-Succinyl-L-homoserine -> H+ + L-Homocysteine + Succinate  (cytosol)
   Genes: lcl_NC_006958_1_prot_WP_011015376_1_2659

6. Methionine synthase, EC 2.1.1.13
   5-Methyltetrahydrofolate + L-Homocysteine -> H+ + 5,6,7,8-Tetrahydrofolate + L-Methionine  (cytosol)
   Genes: lcl_NC_006958_1_prot_WP_003856473_1_2021 or lcl_NC_006958_1_prot_WP_011014411_1_1466

7. Cystathionine b-lyase, EC 4.4.1.8
   L-Cystathionine + H2O -> Pyruvate + Ammonium + L-Homocysteine  (cytosol)
   Genes: lcl_NC_006958_1_prot_WP_003854667_1_631 or lcl_NC_006958_1_prot_WP_011015029_1_2192

8. Sulfate adenylyltransferase, EC 2.7.7.4
   Sulfate + ATP + H+ -> Diphosphate + Adenosine 5'-phosphosulfate  (cytosol)
   Genes: lcl_NC_006958_1_prot_WP_003862775_1_2685 or (lcl_NC_006958_1_prot_WP_003862775_1_2685 and lcl_NC_006958_1_prot_WP_011015403_1_2686)

9. Adenylyl-sulfate kinase, EC 2.7.1.25
   ATP + Adenosine 5'-phosphosulfate -> H+ + 3'-Phosphoadenylyl sulfate + ADP  (cytosol)
   Genes: lcl_NC_006958_1_prot_WP_011013584_1_339 or (lcl_NC_006958_1_prot_WP_003862775_1_2685 and lcl_NC_006958_1_prot_WP_011015403_1_2686)

10. Sulfate adenyltransferase, EC 2.7.7.4
   ATP + Sulfate + GTP + H2O -> Phosphate + GDP + Diphosphate + Adenosine 5'-phosphosulfate  (cytosol)
   Genes: lcl_NC_006958_1_prot_WP_003862775_1_2685 or lcl_NC_006958_1_prot_WP_011013696_1_484 or lcl_NC_006958_1_prot_WP_011013982_1_902 or (lcl_NC_006958_1_prot_WP_003862775_1_2685 and lcl_NC_006958_1_prot_WP_011015403_1_2686)

11. O succinylhomoserine lyase  elimination   reversible, EC 4.2.99.9, 2.5.1.48, 4.3.1.-
   O-Succinyl-L-homoserine + H2O -> Ammonium + 2-Oxobutanoate + H+ + Succinate  (cytosol)
   Genes: lcl_NC_006958_1_prot_WP_011015127_1_2323 or lcl_NC_006958_1_prot_WP_011015376_1_2659

12. Thioredoxin reductase (NADPH), EC 1.8.1.9, 1.6.4.5
   H+ + NADPH + Oxidized thioredoxin -> Reduced thioredoxin + NADP+  (cytosol)
   Genes: lcl_NC_006958_1_prot_WP_003855300_1_2953 or lcl_NC_006958_1_prot_WP_003861174_1_2844 or lcl_NC_006958_1_prot_WP_011013820_1_670